MNXR182152: zeta-carotene desaturase

Reaction: ubiquinone-8 (MNXM1368798) + 9,9'-di-cis-zeta-carotene (MNXM2796) = 7,9,9'-tri-cis-neurosporene (MNXM1370533) + ubiquinol-8 (MNXM191)
Mass and charge balanced.
Compounds:
- ubiquinone-8 (MNXM1368798; chebi:61683), C49H74O4, charge 0, SMILES COC1=C(OC)C(=O)C(C/C=C(\C)CC/C=C(\C)CC/C=C(\C)CC/C=C(\C)CC/C=C(\C)CC/C=C(\C)CC/C=C(\C)CCC=C(C)C)=C(C)C1=O
- 9,9'-di-cis-zeta-carotene (MNXM2796; chebi:48716), C40H60, charge 0, SMILES CC(C)=CCC/C(C)=C/CC/C(C)=C\C=C\C(C)=C\C=C\C=C(C)\C=C\C=C(\C)CC/C=C(\C)CCC=C(C)C
- 7,9,9'-tri-cis-neurosporene (MNXM1370533; chebi:62463), C40H58, charge 0, SMILES CC(C)=CCC/C(C)=C/C=C\C(C)=C/C=C/C(C)=C/C=C/C=C(C)/C=C/C=C(/C)CC/C=C(\C)CCC=C(C)C
- ubiquinol-8 (MNXM191; chebi:61682), C49H76O4, charge 0, SMILES COC1=C(O)C(C)=C(C/C=C(\C)CC/C=C(\C)CC/C=C(\C)CC/C=C(\C)CC/C=C(\C)CC/C=C(\C)CC/C=C(\C)CCC=C(C)C)C(O)=C1OC
EC numbers: 1.3.5.6 (9,9'-di-cis-zeta-carotene desaturase)

The same reaction in each source database:
- ModelSEED rxn37055 (zeta-carotene desaturase; 9,9'-dicis-zeta-carotene desaturase; 9,9'-dicis-zeta-corotene:quinone oxidoreductase; RXN-11356.c.metaexp.CPD-9956_UBIQUINONE-8; ZDS): 9,9'-Di-cis-zeta-carotene + Ubiquinone-8 = Ubiquinol-8 + 7,9,9'-tricis-Neurosporene
- ModelSEED rxn37618 (9,9'-dicis-zeta-carotene desaturase; RXN-11356.c.plantexp.UBIQUINOL-8_UBIQUINONE-8): 9,9'-Di-cis-zeta-carotene + Ubiquinone-8 = 7,9,9'-tricis-Neurosporene + ubiquinol(8)
